Retreg1 (MGI:MGI:1913520)
GO-CAM causal activity model. Organism: Mus musculus.

Annotated activities:
- Retreg1 has endoplasmic reticulum-autophagosome adaptor activity [mutant phenotype: PMID 34338405]
- Retreg1 acts causally upstream of or within reticulophagy [direct assay: PMID 34338405]
- Retreg1 acts causally upstream of or within white fat cell differentiation [direct assay: PMID 31446166]
- Retreg1 acts causally upstream of or within autophagy (occurs in white adipocyte) [direct assay: PMID 31446166]
- Retreg1 acts causally upstream of or within collagen catabolic process [mutant phenotype: PMID 34338405]
- Retreg1 acts causally upstream of or within endoplasmic reticulum organization [mutant phenotype: PMID 34338405]
- Retreg1 acts causally upstream of or within mitophagy (occurs in white adipocyte) [direct assay: PMID 31446166]
- Retreg1 has protein binding; input Canx [physical interaction: PMID 34338405]
- Retreg1 has protein binding; input Gabarap [physical interaction: PMID 34338405]
Other statements:
- Retreg1 (located in endoplasmic reticulum) [direct assay: PMID 34338405]